MNXR194073: reaction in the MetaNetX namespace

Reaction: 2 oxidized [2Fe-2S]-[ferredoxin] + gibberellin A15 + H2O = 2 reduced [2Fe-2S]-[ferredoxin] + gibberellin A12 + O2
Not balanced or not checked.

The same reaction in each source database:
- Rhea 61556: gibberellin A12 + 2 reduced [2Fe-2S]-[ferredoxin] + O2 + 2 H(+) = gibberellin A15 + 2 oxidized [2Fe-2S]-[ferredoxin] + H2O
